Reaction: H2O + 2-Aminobenzoyl-KPRSSKQ-N-(2,4-dinitrophenyl)ethylenediamine <-> SSKQ-N-(2,4-dinitrophenyl)ethylenediamine + 2-Aminobenzoyl-KPR (SABIO-RK)

Homo sapiens: Serine endopeptidases (EC 3.4.21), KLK6 (Q92876). Source: Substrate specificity of human kallikrein 6: salt and glycosaminoglycan activation effects (PMID 16321973).
  2-Aminobenzoyl-KPRSSKQ-N-(2,4-dinitrophenyl)ethylenediamine + H2O => 2-Aminobenzoyl-KPR + SSKQ-N-(2,4-dinitrophenyl)ethylenediamine; recombinant; pH 7.5, 37 °C; kcat/Km(2-Aminobenzoyl-KPRSSKQ-N-(2,4-dinitrophenyl)ethylenediamine) 1.238e+06 M^-1 s^-1, concentration(2-Aminobenzoyl-KPRSSKQ-N-(2,4-dinitrophenyl)ethylenediamine) 1e-07 to 1e-05 M, kcat 7.8 s^-1, concentration(unknown compound) 7.5e-09 to 1.5e-08 M, Km(2-Aminobenzoyl-KPRSSKQ-N-(2,4-dinitrophenyl)ethylenediamine) 6.3e-06 M
  H2O + 2-Aminobenzoyl-KPRSSKQ-N-(2,4-dinitrophenyl)ethylenediamine => 2-Aminobenzoyl-KPR + SSKQ-N-(2,4-dinitrophenyl)ethylenediamine; recombinant; pH 9, 37 °C; concentration(2-Aminobenzoyl-KPRSSKQ-N-(2,4-dinitrophenyl)ethylenediamine) 1e-07 to 1e-05 M, kcat 0.7 s^-1, Km(2-Aminobenzoyl-KPRSSKQ-N-(2,4-dinitrophenyl)ethylenediamine) 1.9e-06 M, concentration(unknown compound) 7.5e-09 to 1.5e-08 M, kcat/Km(2-Aminobenzoyl-KPRSSKQ-N-(2,4-dinitrophenyl)ethylenediamine) 3.68e+05 M^-1 s^-1